Biosynthesis of cystothiazole A in Cystobacter fuscus

Organism: Cystobacter fuscus (NCBI taxon 43)
Biosynthetic class: NRPS, Type I; PKS
Locus: AY834753.1
Annotation: completeness unknown, quality questionable.

Compounds
- cystothiazole A: C20H26N2O4S2, 422.1334 Da; SMILES CO[C@@H](\C=C\C1=CSC(=N1)C1=CSC(=N1)C(C)C)[C@@H](C)C(\OC)=C/C(=O)OC; bioactivity: antifungal, cytotoxic; database ids npatlas:NPA07000, pubchem:5470965

Genes, in cluster order
- AAW03320.1 (185 aa, + strand): hypothetical protein
- AAW03321.1 (396 aa, + strand): hypothetical protein. predicted role: biosynthetic, additional; domain order Aminotran_1_2
- AAW03322.1 (1075 aa, + strand): hypothetical protein. predicted role: biosynthetic, additional; domains ATP-grasp_3, ATP-grasp, Dala_Dala_lig_C
- AAW03323.1 (686 aa, - strand): hypothetical protein. predicted role: regulatory
- AAW03324.1 (298 aa, + strand): hypothetical protein. predicted role: biosynthetic, additional; domains PF00561, Abhydrolase_6
- ctaB (AAW03325.1; 1051 aa, + strand): CtaB. predicted role: biosynthetic; domain order PKS_KS(Hybrid-KS) - PKS_AT - PKS_PP
- ctaC (AAW03326.1; 1309 aa, + strand): CtaC. predicted role: biosynthetic; domain order Heterocyclization - AMP-binding - PP-binding
- ctaD (AAW03327.1; 3286 aa, + strand): CtaD. predicted role: biosynthetic; domain order Heterocyclization - AMP-binding - PCP - PKS_KS(Hybrid-KS) - PKS_AT - PKS_DH2 - PKS_KR - PKS_PP
- ctaE (AAW03328.1; 1907 aa, + strand): CtaE. predicted role: biosynthetic; domain order PKS_KS(Hybrid-KS) - PKS_AT - oMT - PKS_KR - PKS_PP
- ctaF (AAW03329.1; 1360 aa, + strand): CtaF. predicted role: biosynthetic; domain order PKS_KS(Hybrid-KS) - PKS_AT - oMT - PKS_PP
- ctaG (AAW03330.1; 1746 aa, + strand): CtaG. predicted role: biosynthetic; domain order Condensation_LCL - A-OX - PCP - Thioesterase
- AAW03331.1 (329 aa, + strand): hypothetical protein
- ctaJ (AAW03332.1; 343 aa, - strand): CtaJ. predicted role: biosynthetic, additional
- ctaK (AAW03333.1; 301 aa, - strand): CtaK
- AAW03334.1 (461 aa, - strand): hypothetical protein. predicted role: biosynthetic, additional; domains Aldedh
- AAW03335.1 (978 aa, - strand): hypothetical protein. predicted role: biosynthetic, additional; domains Alpha-amylase
- AAW03336.1 (154 aa, - strand): hypothetical protein. predicted role: regulatory

Assembly line
Module Unk01 on ctaC (NRPS type1): adenylation selecting cysteine

References: PMID 16041144